mefenacet
Mus musculus, Comparative Toxicogenomics Database, MeSH C425686

Interactions in context:
- mefenacet binds to and results in increased activity of NR1I2 protein (PMID 21115097)
